# Pathways in cancer - Homo sapiens (human) (links and references)
KEGG pathway hsa05200

Drugs
- Tretinoin (JAN/USP/INN); Fluoxymesterone (JAN/USP/INN); Methyltestosterone (JP18/USP/INN); Ethinyl estradiol (USP); Flutamide (JP18/USP/INN); Interferon alfa-2a (USAN/INN); Interferon gamma-1b (USAN/INN); Aldesleukin (USAN/INN); Sirolimus (JAN/USAN/INN); Testosterone enanthate (JP18/USP); Bicalutamide (JP18/USP/INN); Nilutamide (USAN/INN); Tamoxifen citrate (JP18/USP); Toremifene citrate (JAN/USAN); Fulvestrant (JAN/USP/INN); Imatinib mesylate (USAN); Dromostanolone propionate (USAN); Gefitinib (JP18/USAN/INN); Arsenic trioxide (JP18/USAN); Everolimus (JAN/USAN/INN); Interferon alfa-2b (USAN); Peginterferon alfa-2b (USAN/INN); Alitretinoin (USAN); Aprinocarsen sodium (USAN); Batimastat (USAN/INN); Bexarotene (JAN/USAN/INN); Axitinib (JAN/USAN); Filgrastim (USP/INN); Lenograstim (USAN/INN); Bosutinib (USAN); Trastuzumab (USAN/INN); Interferon alfa (NAMALWA) (JP18); Canertinib dihydrochloride (USAN); Interferon gamma-1a (genetical recombination) (JAN); Cetuximab (USAN/INN); Dasatinib (JAN/INN); Denileukin diftitox (USAN/INN); Rebimastat (USAN/INN); Tanomastat (USAN/INN); Enzastaurin hydrochloride (JAN/USAN); Erlotinib hydrochloride (JAN/USAN); Lapatinib ditosylate (USAN); Mubritinib (USAN/INN); Fenretinide (USAN/INN); Lestaurtinib (USAN/INN); Masoprocol (USAN/INN); Midostaurin (JAN/USAN/INN); Panitumumab (USAN/INN); Pazopanib hydrochloride (JAN/USAN); Pegaptanib sodium (JAN/USAN); Pelitinib (USAN/INN); Pertuzumab (USAN/INN); Sargramostim (USP/INN); Semaxanib (USAN/INN); Tandutinib (USAN/INN); Temsirolimus (JAN/USAN/INN); Sorafenib tosylate (USAN); Vatalanib (USAN/INN); Vorinostat (JAN/USAN); Sunitinib malate (JAN/USAN); Vandetanib (JAN/USAN/INN); Bevacizumab (USAN); Nilotinib hydrochloride hydrate (JAN); Dasatinib (USAN); Alvespimycin hydrochloride (USAN); Belagenpumatucel-L (USAN); Lapuleucel-T (USAN); Romidepsin (JAN/USAN/INN); Motesanib (USAN); Pegfilgrastim (USAN/INN); Polyestradiol phosphate (INN); Zibotentan (JAN/USAN/INN); Erlotinib (INN); Imatinib (INN); Lapatinib (INN); Sorafenib (USAN/INN); Sunitinib (INN); Tamoxifen (INN); Interferon gamma-n1 (JAN); Belinostat (USAN/INN); Cediranib (USAN/INN); Cediranib maleate (JAN/USAN); Ridaforolimus (JAN/USAN/INN); Ezatiostat hydrochloride (USAN); Motesanib diphosphate (USAN); Neratinib (USAN/INN); Nilotinib (USAN/INN); Omacetaxine mepesuccinate (USAN); Plerixafor (JAN/USAN/INN); Cixutumumab (USAN); Entinostat (JAN/USAN/INN); Mocetinostat dihydrobromide (USAN); Aflibercept (USAN/INN); Dinaciclib (USAN/INN); Imetelstat (USAN/INN); Imetelstat sodium (USAN); Linifanib (USAN/INN); Mocetinostat (USAN/INN); Rilotumumab (USAN/INN); Rindopepimut (USAN); Tivozanib (USAN/INN); Varlitinib (USAN/INN); Varlitinib tosylate (USAN); Afatinib (USAN/INN); Bosutinib hydrate (JAN); Crizotinib (JAN/USAN/INN); Afatinib dimaleate (USAN); Dalotuzumab (USAN); Amuvatinib (USAN/INN); Amuvatinib hydrochloride (USAN); Ganitumab (USAN/INN); Gataparsen (USAN/INN); Gataparsen sodium (USAN); Lenvatinib (USAN/INN); Lenvatinib mesylate (USAN); Olaratumab (USAN/INN); Onartuzumab (USAN/INN); Ponatinib (USAN/INN); Ponatinib hydrochloride (JAN/USAN); Quizartinib (USAN/INN); Quizartinib dihydrochloride (USAN); Ruxolitinib (USAN/INN); Ruxolitinib phosphate (JAN/USAN); Trastuzumab emtansine (USAN/INN); Vismodegib (USAN/INN); Vemurafenib (JAN/USAN/INN); Litgenprostucel-L (USAN); Panobinostat lactate (JAN); Zalutumumab (USAN/INN); Abexinostat (USAN); Cabozantinib (USAN); Dabrafenib (USAN); Olcorolimus (USAN); Abexinostat hydrochloride (USAN); Cabozantinib s-malate (USAN); Crenolanib (USAN); Crenolanib besylate (USAN); Dabrafenib mesylate (USAN); Sonidegib (USAN/INN); Ficlatuzumab (USAN); Regorafenib hydrate (JAN); Regorafenib (USAN/INN); Sepantronium bromide (JAN/USAN); Tivantinib (JAN/USAN/INN); Trametinib (USAN); Trametinib dimethyl sulfoxide (JAN/USAN); Pictilisib (USAN/INN); Tivozanib hydrochloride (USAN); Enzalutamide (JAN/USAN); Golvatinib (USAN); Masitinib (INN); Lipegfilgrastim (USAN); Panobinostat (USAN/INN); Quisinostat (USAN/INN); Quisinostat hydrochloride (USAN); Patidegib (USAN/INN); Patidegib hydrochloride (USAN); Rebastinib (USAN); Palbociclib (JAN/USAN); Afuresertib (USAN/INN); Afuresertib hydrochloride (USAN); Nintedanib esylate (USAN); Rebastinib Tosylate (USAN); Cobimetinib (USAN/INN); Vantictumab (USAN/INN); Ilorasertib (USAN/INN); Pimasertib (USAN/INN); Galunisertib (USAN/INN); Margetuximab (USAN/INN); Alectinib hydrochloride (JAN); Firtecan pegol (USAN/INN); Golvatinib tartrate (USAN); Nintedanib (USAN/INN); Pimasertib hydrochloride (USAN); Alectinib (USAN/INN); Apitolisib (USAN/INN); Ceritinib (JAN/USAN/INN); Dactolisib (USAN/INN); Duvelisib (USAN/INN); Idelalisib (JAN/USAN/INN); Buparlisib (USAN/INN); Binimetinib (JAN/USAN/INN); Buparlisib hydrochloride (JAN/USAN); Cobimetinib fumarate (USAN); Dactolisib tosylate (USAN); Gedatolisib (USAN/INN); Glasdegib (USAN/INN); Ipatasertib (USAN/INN); Palbociclib isethionate (USAN); Taladegib (USAN/INN); Venetoclax (JAN/USAN/INN); Abemaciclib (JAN/USAN/INN); Capmatinib (USAN/INN); Gilteritinib (USAN/INN); Napabucasin (JAN/USAN/INN); Omipalisib (USAN/INN); Sonidegib phosphate (USAN); Osimertinib mesylate (USAN); Copanlisib hydrochloride (USAN); Copanlisib hydrochloride hydrate (JAN); Gilteritinib fumarate (JAN/USAN); Rociletinib (USAN/INN); Olmutinib (USAN/INN); Brigatinib (JAN/USAN); Copanlisib (USAN/INN); Ribociclib (USAN/INN); Capmatinib hydrochloride (USAN); Neratinib maleate; Dezapelisib (USAN/INN); Entrectinib (JAN/USAN/INN); Erdafitinib (JAN/USAN/INN); Naquotinib (USAN/INN); Remetinostat (USAN/INN); Ribociclib succinate (USAN); Rovalpituzumab tesirine (USAN/INN); Tucidinostat (JAN/USAN/INN); Alpelisib (JAN/USAN/INN); Lorlatinib (JAN/USAN/INN); Plitidepsin (INN); Ulixertinib (INN); Apalutamide (JAN/INN); Darolutamide (JAN/USAN/INN); Encorafenib (JAN/USAN/INN); Tepotinib hydrochloride (USAN); Ipatasertib hydrochloride (JAN); Glasdegib maleate (JAN); Olmutinib hydrochloride (USAN); Rovalpituzumab (USAN); Modotuximab (USAN/INN); Navicixizumab (USAN/INN); Trilaciclib (USAN/INN); Glesatinib (USAN/INN); Larotrectinib (USAN/INN); Larotrectinib sulfate (JAN/USAN); Savolitinib (JAN/USAN/INN); Sitravatinib (USAN/INN); Tucatinib (USAN/INN); Crenigacestat (USAN/INN); Tinostamustine (USAN/INN); Ralaniten (USAN/INN); Ralaniten acetate (USAN); Brontictuzumab (USAN/INN); Emactuzumab (USAN/INN); Icotinib; Brilanestrant (USAN/INN); Pexidartinib (USAN/INN); Pexidartinib hydrochloride (JAN/USAN); Avapritinib (USAN/INN); Ravoxertinib (USAN/INN); Fedratinib hydrochloride (USAN); Telisotuzumab (USAN); Umbralisib tosylate (USAN); Telisotuzumab vedotin (USAN); Ensartinib (USAN); Ripretinib (USAN); Ensartinib hydrochloride (USAN); Tagraxofusp (USAN/INN); Capivasertib (JAN/USAN); Asciminib (USAN/INN); Asciminib hydrochloride (JAN/USAN); Miransertib (USAN/INN); Lifirafenib (USAN/INN); Lifirafenib maleate (USAN); Pemigatinib (JAN/USAN/INN); Nazartinib (USAN/INN); Nazartinib mesylate (USAN); Parsaclisib (USAN/INN); Bimiralisib (USAN/INN); Nanatinostat (USAN); Repotrectinib (JAN/USAN); Lerociclib (USAN); Derazantinib hydrochloride (USAN); Samotolisib (USAN); Parsaclisib hydrochloride (JAN/USAN); Miransertib mesylate (USAN); Trastuzumab deruxtecan (USAN/INN); Sitravatinib malate (USAN); Infigratinib (USAN/INN); Zotiraciclib (USAN); Zotiraciclib citrate (USAN); Dilpacimab (USAN/INN); Duvelisib hydrate (JAN); Onatasertib (USAN); Bempegaldesleukin (USAN/INN); Elacestrant (USAN/INN); Elacestrant hydrochloride (USAN); Mirdametinib (USAN); Pralsetinib (USAN/INN); Selpercatinib (JAN/USAN/INN); Tepotinib (USAN/INN); Futibatinib (JAN/USAN/INN); Voxtalisib (USAN/INN); Fisogatinib (USAN/INN); Inbakicept (USAN/INN); Lucitanib (USAN/INN); Merestinib (USAN/INN); Pacritinib (USAN/INN); Tesevatinib (USAN/INN); Tesevatinib tosylate (USAN); Taselisib (USAN/INN); Tarextumab (USAN/INN); Vodobatinib (USAN); Cetuximab sarotalocan (USAN/INN); Cetuximab sarotalocan sodium (genetical recombination) (JAN); Nogapendekin alfa (USAN/INN); Serclutamab (USAN/INN); Serclutamab talirine (USAN/INN); Surufatinib (USAN/INN); Emvododstat (USAN); Amivantamab (USAN/INN); Enzastaurin (USAN/INN); Inavolisib (USAN/INN); Belzutifan (JAN/USAN/INN); Giredestrant (USAN/INN); Mobocertinib succinate (JAN); Lazertinib (USAN/INN); Trilaciclib dihydrochloride; Mobocertinib (USAN/INN); Zandelisib (JAN/USAN/INN); Zanidatamab (USAN/INN); Camizestrant (JAN/USAN); Sotorasib (JAN/USAN); Temuterkib (USAN); Temuterkib mesylate (USAN); Balixafortide (USAN/INN); Amcenestrant (JAN/USAN/INN); Olverembatinib (USAN/INN); Poziotinib (USAN/INN); Poziotinib hydrochloride (USAN); Vimseltinib (USAN/INN); Lazertinib mesylate (USAN); Aumolertinib (USAN/INN); Aumolertinib mesylate (USAN); Motixafortide (USAN/INN); Motixafortide acetate (USAN); Tovorafenib (USAN/INN); Adagrasib (USAN/INN); Deutenzalutamide (USAN); Elraglusib (USAN); Pivekimab (USAN); Bavdegalutamide (USAN); Zeteletinib (USAN); Zeteletinib adipate (USAN); Pralsetinib hydrate (JAN); Taletrectinib (USAN/INN); Taletrectinib adipate (JAN/USAN); Inobrodib (USAN); Sulanemadlin (USAN/INN); Tasurgratinib (INN); Tasurgratinib succinate (JAN); Petosemtamab (USAN/INN); Davutamig (USAN); Zurletrectinib (USAN); Tucatinib ethanolate (JAN); Nilotinib hydrochloride dihydrate (JAN); Foscenvivint (JAN/INN); Tuxobertinib (USAN/INN); Tuspetinib (USAN/INN); Sunvozertinib (USAN/INN); Amdizalisib (USAN/INN); Avutometinib (USAN/INN); Catequentinib (USAN/INN); Nadofaragene firadenovec (USAN/INN); Avutometinib potassium (USAN); Catequentinib hydrochloride (USAN); Tinengotinib (USAN/INN); Bocodepsin (USAN); Bocodepsin besylate (USAN); Elzovantinib (USAN/INN); Emzadirib (USAN); Enbezotinib (USAN/INN); Anvatabart opadotin (USAN/INN); Anvatabart pactil (USAN/INN); Bezuclastinib (USAN/INN); Tegtociclib (USAN); Pegenzileukin (USAN/INN); Vepdegestrant (JAN/USAN/INN); Divarasib (USAN/INN); Divarasib adipate (USAN); Emirodatamab (USAN/INN); Masofaniten (USAN/INN); Paltimatrectinib (USAN/INN); Zanzalintinib (USAN/INN); Zanzalintinib fumarate (USAN); Gumarontinib hydrate (JAN); Tigozertinib (USAN); Ficerafusp alfa (USAN); Bafisontamab (USAN/INN); Palazestrant (USAN/INN); Naporafenib (USAN/INN); Atirmociclib (USAN); Risovalisib (INN); Risovalisib mesilate hydrate (JAN); Olomorasib (USAN); Nilotinib laurylsulfate (USAN); Pebezertinib (USAN); Beroterkib (USAN); Gridegalutamide (USAN); Zongertinib (JAN/USAN/INN); Sonrotoclax (USAN/INN); Nogapendekin alfa inbakicept; Tizaterkib (USAN/INN); Tizaterkib adipate (USAN); Pocenbrodib (USAN/INN); Pocenbrodib hydrochloride (USAN); Vopikitug (USAN/INN); Giredestrant tartrate (JAN); Certociclib (USAN); Claturafenib (USAN); Firmonertinib (USAN/INN); Firmonertinib mesylate (USAN); Rezatapopt (USAN/INN); Disitamab (USAN/INN); Imdatifan (USAN/INN); Nilotinib D-tartrate (USAN); Resminostat (INN); Bemarituzumab (INN); Opnurasib (USAN/INN); Nedometinib (USAN/INN); Vosilasarm (USAN/INN); Izalontamab (USAN/INN); Luxdegalutamide (USAN/INN); Zipalertinib (JAN/USAN/INN); Tilatamig (USAN/INN); Tilatamig samrotecan (USAN/INN); Ateganosine (USAN/INN); Neladalkib (USAN/INN); Surzetoclax (USAN/INN); Sevabertinib (USAN); Sevabertinib hydrate (JAN); Flezurafenib (USAN/INN)

Related pathways
- PPAR signaling pathway; MAPK signaling pathway; Calcium signaling pathway; cAMP signaling pathway; Cytokine-cytokine receptor interaction; HIF-1 signaling pathway; Cell cycle; p53 signaling pathway; mTOR signaling pathway; PI3K-Akt signaling pathway; Apoptosis; Wnt signaling pathway; Notch signaling pathway; Hedgehog signaling pathway; TGF-beta signaling pathway; VEGF signaling pathway; Focal adhesion; ECM-receptor interaction; Adherens junction; JAK-STAT signaling pathway; Estrogen signaling pathway

References
- Weinberg RA. The biology of cancer Garland Science, Taylor & Francis Group, LLC (2007)
- Hanahan D and Weinberg RA. The hallmarks of cancer. Cell 100:57-70 (2000) doi:10.1016/S0092-8674(00)81683-9
- Grady WM. Genomic instability and colon cancer. Cancer Metastasis Rev 23:11-27 (2004) doi:10.1023/A:1025861527711
- Soreide K et al. Microsatellite instability in colorectal cancer. Br J Surg 93:395-406 (2006) doi:10.1002/bjs.5328
- Anwar S et al. Hereditary non-polyposis colorectal cancer: an updated review. Eur J Surg Oncol 26:635-45 (2000) doi:10.1053/ejso.2000.0974
- Takayama T et al. Colorectal cancer: genetics of development and metastasis. J Gastroenterol 41:185-92 (2006) doi:10.1007/s00535-006-1801-6
- Lynch HT and de la Chapelle A. Hereditary colorectal cancer. N Engl J Med 348:919-32 (2003) doi:10.1056/NEJMra012242
- Rajagopalan H et al. The significance of unstable chromosomes in colorectal cancer. Nat Rev Cancer 3:695-701 (2003) doi:10.1038/nrc1165
- Behrens J. Cadherins and catenins: role in signal transduction and tumor progression. Cancer Metastasis Rev 18:15-30 (1999) doi:10.1023/A:1006200102166
- Behrens J. The role of the Wnt signalling pathway in colorectal tumorigenesis. Biochem Soc Trans 33:672-5 (2005) doi:10.1042/BST0330672
- Behrens J and Lustig B. The Wnt connection to tumorigenesis. Int J Dev Biol 48:477-87 (2004) doi:10.1387/ijdb.041815jb
- Polakis P. The adenomatous polyposis coli (APC) tumor suppressor. Biochim Biophys Acta 1332:F127-47 (1997) PMID:9196022
- Janssen KP. Murine models of colorectal cancer: studying the role of oncogenic K-ras. Cell Mol Life Sci 60:495-506 (2003) doi:10.1007/s000180300041
- Adjei AA. Blocking oncogenic Ras signaling for cancer therapy. J Natl Cancer Inst 93:1062-74 (2001) doi:10.1093/jnci/93.14.1062
- Arakawa H. Netrin-1 and its receptors in tumorigenesis. Nat Rev Cancer 4:978-87 (2004) doi:10.1038/nrc1504
- Mehlen P and Fearon ER. Role of the dependence receptor DCC in colorectal cancer pathogenesis. J Clin Oncol 22:3420-8 (2004) doi:10.1200/JCO.2004.02.019
- Peltomaki P. DNA mismatch repair and cancer. Mutat Res 488:77-85 (2001) doi:10.1016/S1383-5742(00)00058-2
- Li F et al. TGF-beta signaling in colon cancer cells. World J Surg 29:306-11 (2005) doi:10.1007/s00268-004-7813-6
- Roman C et al. TGF-beta and colorectal carcinogenesis.
- Watson AJ. An overview of apoptosis and the prevention of colorectal cancer. Crit Rev Oncol Hematol 57:107-21 (2006) doi:10.1016/j.critrevonc.2005.06.005
- Watson AJ. Apoptosis and colorectal cancer. Gut 53:1701-9 (2004) doi:10.1136/gut.2004.052704
- Houlston RS. What we could do now: molecular pathology of colorectal cancer. Mol Pathol 54:206-14 (2001) doi:10.1136/mp.54.4.206
- Von Hoff D et al. Pancreatic cancer Jones and Bartlett publishers (2005)
- Niitsu Y and Yokota J (ed). [Oncogenes and Tumor Suppressor Genes for Medical Oncologist] (In Japanese) Nankodo (1999)
- Bardeesy N and DePinho RA. Pancreatic cancer biology and genetics. Nat Rev Cancer 2:897-909 (2002) doi:10.1038/nrc949
- Bardeesy N et al. The genetics of pancreatic adenocarcinoma: a roadmap for a mouse model. Semin Cancer Biol 11:201-18 (2001) doi:10.1006/scbi.2000.0371
- Cowgill SM and Muscarella P. The genetics of pancreatic cancer. Am J Surg 186:279-86 (2003) doi:10.1016/S0002-9610(03)00226-5
- Hezel AF et al. Genetics and biology of pancreatic ductal adenocarcinoma. Genes Dev 20:1218-49 (2006) doi:10.1101/gad.1415606
- Shields JM et al. Understanding Ras: 'it ain't over 'til it's over'. Trends Cell Biol 10:147-54 (2000) doi:10.1016/S0962-8924(00)01740-2
- Holbro T et al. The ErbB receptors and their role in cancer progression. Exp Cell Res 284:99-110 (2003) doi:10.1016/S0014-4827(02)00099-X
- Marmor MD et al. Signal transduction and oncogenesis by ErbB/HER receptors. Int J Radiat Oncol Biol Phys 58:903-13 (2004) doi:10.1016/j.ijrobp.2003.06.002
- DeArmond D et al. Autocrine-mediated ErbB-2 kinase activation of STAT3 is required for growth factor independence of pancreatic cancer cell lines. Oncogene 22:7781-95 (2003) doi:10.1038/sj.onc.1206966
- Wei D et al. Stat3 activation regulates the expression of vascular endothelial growth factor and human pancreatic cancer angiogenesis and metastasis. Oncogene 22:319-29 (2003) doi:10.1038/sj.onc.1206122
- Toyonaga T et al. Blockade of constitutively activated Janus kinase/signal transducer and activator of transcription-3 pathway inhibits growth of human pancreatic cancer. Cancer Lett 201:107-16 (2003) doi:10.1016/S0304-3835(03)00482-8
- Schmid RM. Genetic basis of pancreatic cancer. Best Pract Res Clin Gastroenterol 16:421-33 (2002) doi:10.1053/bega.2002.0316
- Elliott RL and Blobe GC. Role of transforming growth factor Beta in human cancer. J Clin Oncol 23:2078-93 (2005) doi:10.1200/JCO.2005.02.047
- Rudkin TM and Foulkes WD. BRCA2: breaks, mistakes and failed separations. Trends Mol Med 11:145-8 (2005) doi:10.1016/j.molmed.2005.02.003
- Venkitaraman AR. Functions of BRCA1 and BRCA2 in the biological response to DNA damage. J Cell Sci 114:3591-8 (2001)
- Soni D et al. Genetics of glioblastoma multiforme: mitogenic signaling and cell cycle pathways converge. J Clin Neurosci 12:1-5 (2005) doi:10.1016/j.jocn.2004.04.001
- Zhu Y and Parada LF. The molecular and genetic basis of neurological tumours. Nat Rev Cancer 2:616-26 (2002) doi:10.1038/nrc866
- Holland EC. Gliomagenesis: genetic alterations and mouse models. Nat Rev Genet 2:120-9 (2001) doi:10.1038/35052535
- Bansal K et al. Molecular biology of human gliomas. Technol Cancer Res Treat 5:185-94 (2006) doi:10.1177/153303460600500302
- Tabuchi K (ed). [Gliomas: Research and therapy] (In Japanese) Springer-Verlag Tokyo (2006)
- Kapoor GS and O'Rourke DM. Mitogenic signaling cascades in glial tumors. Neurosurgery 52:1425-34; discussion 1434-5 (2003) doi:10.1227/01.NEU.0000065135.28143.39
- Hulleman E and Helin K. Molecular mechanisms in gliomagenesis. Adv Cancer Res 94:1-27 (2005) doi:10.1016/S0065-230X(05)94001-3
- Schlessinger J. Cell signaling by receptor tyrosine kinases. Cell 103:211-25 (2000) doi:10.1016/S0092-8674(00)00114-8
- Ng HK and Lam PY. The molecular genetics of central nervous system tumors. Pathology 30:196-202 (1998) PMID:9643506
- Knobbe CB et al. Pten signaling in gliomas. Neuro-oncol 4:196-211 (2002) doi:10.1093/neuonc/4.3.196
- Kondo T et al. Pathogenetic mechanisms in thyroid follicular-cell neoplasia. Nat Rev Cancer 6:292-306 (2006) doi:10.1038/nrc1836
- Chiloeches A and Marais R. Is BRAF the Achilles' Heel of thyroid cancer? Clin Cancer Res 12:1661-4 (2006) doi:10.1158/1078-0432.CCR-06-0051
- Reddi HV et al. The paired box-8/peroxisome proliferator-activated receptor-gamma oncogene in thyroid tumorigenesis. Endocrinology 148:932-5 (2007) doi:10.1210/en.2006-0926
- Santoro M et al. RET/PTC activation in papillary thyroid carcinoma: European Journal of Endocrinology Prize Lecture. Eur J Endocrinol 155:645-653 (2006) doi:10.1530/eje.1.02289
- Pierotti MA and Greco A. Oncogenic rearrangements of the NTRK1/NGF receptor. Cancer Lett 232:90-8 (2006) doi:10.1016/j.canlet.2005.07.043
- Sobrinho-Simoes M et al. Molecular pathology of well-differentiated thyroid carcinomas. Virchows Arch 447:787-93 (2005) doi:10.1007/s00428-005-0065-5
- Gimm O. Thyroid cancer. Cancer Lett 163:143-56 (2001) doi:10.1016/S0304-3835(00)00697-2
- Williams D. Cancer after nuclear fallout: lessons from the Chernobyl accident. Nat Rev Cancer 2:543-9 (2002) doi:10.1038/nrc845
- Steffen B et al. The molecular pathogenesis of acute myeloid leukemia. Crit Rev Oncol Hematol 56:195-221 (2005) doi:10.1016/j.critrevonc.2004.10.012
- Tenen DG. Disruption of differentiation in human cancer: AML shows the way. Nat Rev Cancer 3:89-101 (2003) doi:10.1038/nrc989
- Choudhary C et al. Signal transduction of oncogenic Flt3. Int J Hematol 82:93-9 (2005) doi:10.1532/IJH97.05090
- Stirewalt DL and Radich JP. The role of FLT3 in haematopoietic malignancies. Nat Rev Cancer 3:650-65 (2003) doi:10.1038/nrc1169
- Martelli AM et al. Phosphoinositide 3-kinase/Akt signaling pathway and its therapeutical implications for human acute myeloid leukemia. Leukemia 20:911-28 (2006) doi:10.1038/sj.leu.2404245
- Lennartsson J et al. Normal and oncogenic forms of the receptor tyrosine kinase kit. Stem Cells 23:16-43 (2005) doi:10.1634/stemcells.2004-0117
- Lorsbach RB and Downing JR. The role of the AML1 transcription factor in leukemogenesis. Int J Hematol 74:258-65 (2001) doi:10.1007/BF02982058
- Mizuki M et al. Suppression of myeloid transcription factors and induction of STAT response genes by AML-specific Flt3 mutations. Blood 101:3164-73 (2003) doi:10.1182/blood-2002-06-1677
- Mikesch JH et al. The emerging role of Wnt signaling in the pathogenesis of acute myeloid leukemia. Leukemia 21:1638-47 (2007) doi:10.1038/sj.leu.2404732
- Mueller BU et al. ATRA resolves the differentiation block in t(15;17) acute myeloid leukemia by restoring PU.1 expression. Blood 107:3330-8 (2006) doi:10.1182/blood-2005-07-3068
- Ren R. Mechanisms of BCR-ABL in the pathogenesis of chronic myelogenous leukaemia. Nat Rev Cancer 5:172-83 (2005) doi:10.1038/nrc1567
- Deininger MW et al. The molecular biology of chronic myeloid leukemia. Blood 96:3343-56 (2000)
- Calabretta B and Perrotti D. The biology of CML blast crisis. Blood 103:4010-22 (2004) doi:10.1182/blood-2003-12-4111
- Faderl S et al. The biology of chronic myeloid leukemia. N Engl J Med 341:164-72 (1999) doi:10.1056/NEJM199907153410306
- Mitani K. Molecular mechanisms of leukemogenesis by AML1/EVI-1. Oncogene 23:4263-9 (2004) doi:10.1038/sj.onc.1207777
- Dong M and Blobe GC. Role of transforming growth factor-beta in hematologic malignancies. Blood 107:4589-96 (2006) doi:10.1182/blood-2005-10-4169
- Kurokawa M et al. The t(3;21) fusion product, AML1/Evi-1, interacts with Smad3 and blocks transforming growth factor-beta-mediated growth inhibition of myeloid cells. Blood 92:4003-12 (1998) PMID:9834202
- Brusa G et al. p53 loss of function enhances genomic instability and accelerates clonal evolution of murine myeloid progenitors expressing the p(210)BCR-ABL tyrosine kinase. Haematologica 88:622-30 (2003)
- Baldwin AS. Control of oncogenesis and cancer therapy resistance by the transcription factor NF-kappaB. J Clin Invest 107:241-6 (2001) doi:10.1172/JCI11991
- Shin I et al. PKB/Akt mediates cell-cycle progression by phosphorylation of p27(Kip1) at threonine 157 and modulation of its cellular localization. Nat Med 8:1145-52 (2002) doi:10.1038/nm759
- Tilli CM et al. Molecular aetiology and pathogenesis of basal cell carcinoma. Br J Dermatol 152:1108-24 (2005) doi:10.1111/j.1365-2133.2005.06587.x
- Saldanha G et al. Basal cell carcinoma: a dermatopathological and molecular biological update. Br J Dermatol 148:195-202 (2003) doi:10.1046/j.1365-2133.2003.05151.x
- Daya-Grosjean L and Couve-Privat S. Sonic hedgehog signaling in basal cell carcinomas. Cancer Lett 225:181-92 (2005) doi:10.1016/j.canlet.2004.10.003
- Tsai KY and Tsao H. The genetics of skin cancer. Am J Med Genet C Semin Med Genet 131C:82-92 (2004) doi:10.1002/ajmg.c.30037
- Athar M et al. Hedgehog signalling in skin development and cancer. Exp Dermatol 15:667-77 (2006) doi:10.1111/j.1600-0625.2006.00473.x
- Rubin AI et al. Basal-cell carcinoma. N Engl J Med 353:2262-9 (2005) doi:10.1056/NEJMra044151
- Saldanha G. The Hedgehog signalling pathway and cancer.
- Saldanha G et al. Nuclear beta-catenin in basal cell carcinoma correlates with increased proliferation. Br J Dermatol 151:157-64 (2004) doi:10.1111/j.1365-2133.2004.06048.x
- Pasca di Magliano M and Hebrok M. Hedgehog signalling in cancer formation and maintenance. Nat Rev Cancer 3:903-11 (2003) doi:10.1038/nrc1229
- Reifenberger J et al. Somatic mutations in the PTCH, SMOH, SUFUH and TP53 genes in sporadic basal cell carcinomas. Br J Dermatol 152:43-51 (2005) doi:10.1111/j.1365-2133.2005.06353.x
- Cohen MM Jr. The hedgehog signaling network. Am J Med Genet A 123:5-28 (2003) doi:10.1002/ajmg.a.20495
- Yamazaki F et al. Immunohistochemical detection for nuclear beta-catenin in sporadic basal cell carcinoma. Br J Dermatol 145:771-7 (2001) doi:10.1046/j.1365-2133.2001.04468.x
- Erb P et al. Role of apoptosis in basal cell and squamous cell carcinoma formation. Immunol Lett 100:68-72 (2005) doi:10.1016/j.imlet.2005.06.008
- Toftgard R. Hedgehog signalling in cancer. Cell Mol Life Sci 57:1720-31 (2000) doi:10.1007/PL00000654
- Miller AJ and Mihm MC Jr. Melanoma. N Engl J Med 355:51-65 (2006) doi:10.1056/NEJMra052166
- Chin L. The genetics of malignant melanoma: lessons from mouse and man. Nat Rev Cancer 3:559-70 (2003) doi:10.1038/nrc1145
- Takata M and Saida T. Genetic alterations in melanocytic tumors. J Dermatol Sci 43:1-10 (2006) doi:10.1016/j.jdermsci.2006.05.002
- Chudnovsky Y et al. Melanoma genetics and the development of rational therapeutics. J Clin Invest 115:813-24 (2005) doi:10.1172/JCI24808
- Merlino G. Cancer biology: the weakest link? Nature 436:33-5 (2005) doi:10.1038/436033a
- Garraway LA et al. Integrative genomic analyses identify MITF as a lineage survival oncogene amplified in malignant melanoma. Nature 436:117-22 (2005) doi:10.1038/nature03664
- Levy C et al. MITF: master regulator of melanocyte development and melanoma oncogene. Trends Mol Med 12:406-14 (2006) doi:10.1016/j.molmed.2006.07.008
- Tsao H et al. Genetic interaction between NRAS and BRAF mutations and PTEN/MMAC1 inactivation in melanoma. J Invest Dermatol 122:337-41 (2004) doi:10.1046/j.0022-202X.2004.22243.x
- Gruss C and Herlyn M. Role of cadherins and matrixins in melanoma. Curr Opin Oncol 13:117-23 (2001) doi:10.1097/00001622-200103000-00006
- Thompson JF et al. Cutaneous melanoma. Lancet 365:687-701 (2005) doi:10.1016/S0140-6736(05)17951-3
- Omholt K et al. NRAS and BRAF mutations arise early during melanoma pathogenesis and are preserved throughout tumor progression. Clin Cancer Res 9:6483-8 (2003)
- Hussein MR. The TP53 tumor suppressor gene and melanoma tumorigenesis: is there a relationship? Tumour Biol 25:200-7 (2004) doi:10.1159/000081103
- Lazar-Molnar E et al. Autocrine and paracrine regulation by cytokines and growth factors in melanoma. Cytokine 12:547-54 (2000) doi:10.1006/cyto.1999.0614
- Cohen HT and McGovern FJ. Renal-cell carcinoma. N Engl J Med 353:2477-90 (2005) doi:10.1056/NEJMra043172
- Pavlovich CP and Schmidt LS. Searching for the hereditary causes of renal-cell carcinoma. Nat Rev Cancer 4:381-93 (2004) doi:10.1038/nrc1364
- Linehan WM et al. The genetic basis of cancer of the kidney. J Urol 170:2163-72 (2003) doi:10.1097/01.ju.0000096060.92397.ed
- Birchmeier C et al. Met, metastasis, motility and more. Nat Rev Mol Cell Biol 4:915-25 (2003) doi:10.1038/nrm1261
- Kim WY and Kaelin WG. Role of VHL gene mutation in human cancer. J Clin Oncol 22:4991-5004 (2004) doi:10.1200/JCO.2004.05.061
- Sudarshan S et al. HIF and fumarate hydratase in renal cancer. Br J Cancer 96:403-7 (2007) doi:10.1038/sj.bjc.6603547
- Sudarshan S et al. Mechanisms of disease: hereditary leiomyomatosis and renal cell cancer--a distinct form of hereditary kidney cancer. Nat Clin Pract Urol 4:104-10 (2007) doi:10.1038/ncpuro0711
- Bodmer D et al. Understanding familial and non-familial renal cell cancer. Hum Mol Genet 11:2489-98 (2002) doi:10.1093/hmg/11.20.2489
- Mitra AP et al. Molecular pathways in invasive bladder cancer: new insights into mechanisms, progression, and target identification. J Clin Oncol 24:5552-64 (2006) doi:10.1200/JCO.2006.08.2073
- Wolff EM et al. Mechanisms of Disease: genetic and epigenetic alterations that drive bladder cancer. Nat Clin Pract Urol 2:502-10 (2005) doi:10.1038/ncpuro0318
- Wu XR. Urothelial tumorigenesis: a tale of divergent pathways. Nat Rev Cancer 5:713-25 (2005) doi:10.1038/nrc1697
- Brown NS et al. Thymidine phosphorylase induces carcinoma cell oxidative stress and promotes secretion of angiogenic factors. Cancer Res 60:6298-302 (2000)
- Bellmunt J et al. Novel approaches with targeted therapies in bladder cancer. Therapy of bladder cancer by blockade of the epidermal growth factor receptor family. Crit Rev Oncol Hematol 46 Suppl:S85-104 (2003) doi:10.1016/S1040-8428(03)00067-2
- Sugano K and Kakizoe T. Genetic alterations in bladder cancer and their clinical applications in molecular tumor staging. Nat Clin Pract Urol 3:642-52 (2006) doi:10.1038/ncpuro0649
- Dunn KL et al. The Ras-MAPK signal transduction pathway, cancer and chromatin remodeling. Biochem Cell Biol 83:1-14 (2005) doi:10.1139/o04-121
- Williams SG and Stein JP. Molecular pathways in bladder cancer. Urol Res 32:373-85 (2004) doi:10.1007/s00240-003-0345-y
- Nelson WG et al. Prostate cancer. N Engl J Med 349:366-81 (2003) doi:10.1056/NEJMra021562
- Li L et al. The emerging role of the PI3-K-Akt pathway in prostate cancer progression. Prostate Cancer Prostatic Dis 8:108-18 (2005) doi:10.1038/sj.pcan.4500776
- Pienta KJ and Bradley D. Mechanisms underlying the development of androgen-independent prostate cancer. Clin Cancer Res 12:1665-71 (2006) doi:10.1158/1078-0432.CCR-06-0067
- Feldman BJ and Feldman D. The development of androgen-independent prostate cancer. Nat Rev Cancer 1:34-45 (2001) doi:10.1038/35094009
- Heinlein CA and Chang C. Androgen receptor in prostate cancer. Endocr Rev 25:276-308 (2004) doi:10.1210/er.2002-0032
- Koivisto P et al. Androgen receptor gene and hormonal therapy failure of prostate cancer. Am J Pathol 152:1-9 (1998) PMID:9422516
- Zhao XY et al. Glucocorticoids can promote androgen-independent growth of prostate cancer cells through a mutated androgen receptor. Nat Med 6:703-6 (2000) doi:10.1038/76287
- Macri E and Loda M. Role of p27 in prostate carcinogenesis. Cancer Metastasis Rev 17:337-44 (1998) doi:10.1023/A:1006133620914
- Steers WD. 5alpha-reductase activity in the prostate. Urology 58:17-24; discussion 24 (2001) doi:10.1016/S0090-4295(01)01299-7
- Lin D et al. Effects of human and rat glutathione S-transferases on the covalent DNA binding of the N-acetoxy derivatives of heterocyclic amine carcinogens in vitro: a possible mechanism of organ specificity in their carcinogenesis. Cancer Res 54:4920-6 (1994) PMID:8069858
- Grimes CA and Jope RS. The multifaceted roles of glycogen synthase kinase 3beta in cellular signaling. Prog Neurobiol 65:391-426 (2001) doi:10.1016/S0301-0082(01)00011-9
- Ryan AJ et al. Endometrial cancer. Cell Tissue Res 322:53-61 (2005) doi:10.1007/s00441-005-1109-5
- Lax SF. Molecular genetic pathways in various types of endometrial carcinoma: from a phenotypical to a molecular-based classification. Virchows Arch 444:213-23 (2004) doi:10.1007/s00428-003-0947-3
- Shiozawa T and Konishi I. Early endometrial carcinoma: clinicopathology, hormonal aspects, molecular genetics, diagnosis, and treatment. Int J Clin Oncol 11:13-21 (2006) doi:10.1007/s10147-005-0546-1
- Hecht JL and Mutter GL. Molecular and pathologic aspects of endometrial carcinogenesis. J Clin Oncol 24:4783-91 (2006) doi:10.1200/JCO.2006.06.7173
- Matias-Guiu X et al. Molecular pathology of endometrial hyperplasia and carcinoma. Hum Pathol 32:569-77 (2001) doi:10.1053/hupa.2001.25929
- Slomovitz BM et al. Her-2/neu overexpression and amplification in uterine papillary serous carcinoma. J Clin Oncol 22:3126-32 (2004) doi:10.1200/JCO.2004.11.154
- Saffari B et al. Amplification and overexpression of HER-2/neu (c-erbB2) in endometrial cancers: correlation with overall survival. Cancer Res 55:5693-8 (1995) PMID:7585656
- Kim D and Chung J. Akt: versatile mediator of cell survival and beyond. J Biochem Mol Biol 35:106-15 (2002) doi:10.5483/bmbrep.2002.35.1.106
- Sanchez-Cespedes M. Dissecting the genetic alterations involved in lung carcinogenesis. Lung Cancer 40:111-21 (2003) doi:10.1016/S0169-5002(03)00033-3
- Kaye FJ. Molecular biology of lung cancer. Lung Cancer 34 Suppl 2:S35-41 (2001) doi:10.1016/S0169-5002(01)00342-7
- Shivapurkar N et al. Apoptosis and lung cancer: a review. J Cell Biochem 88:885-98 (2003) doi:10.1002/jcb.10440
- Sartorius UA and Krammer PH. Upregulation of Bcl-2 is involved in the mediation of chemotherapy resistance in human small cell lung cancer cell lines. Int J Cancer 97:584-92 (2002) doi:10.1002/ijc.10096
- Adhikary S and Eilers M. Transcriptional regulation and transformation by Myc proteins. Nat Rev Mol Cell Biol 6:635-45 (2005) doi:10.1038/nrm1703
- Spruck C et al. A CDK-independent function of mammalian Cks1: targeting of SCF(Skp2) to the CDK inhibitor p27Kip1. Mol Cell 7:639-50 (2001) doi:10.1016/S1097-2765(01)00210-6
- Buttery RC et al. Small cell lung cancer: the importance of the extracellular matrix. Int J Biochem Cell Biol 36:1154-60 (2004) doi:10.1016/S1357-2725(03)00261-9
- Yamada KM and Araki M. Tumor suppressor PTEN: modulator of cell signaling, growth, migration and apoptosis. J Cell Sci 114:2375-82 (2001)
- Rintoul RC and Sethi T. The role of extracellular matrix in small-cell lung cancer. Lancet Oncol 2:437-42 (2001) doi:10.1016/S1470-2045(00)00421-6
- Ekedahl J et al. Expression of inhibitor of apoptosis proteins in small- and non-small-cell lung carcinoma cells. Exp Cell Res 279:277-90 (2002) doi:10.1006/excr.2002.5608
- Osada H and Takahashi T. Genetic alterations of multiple tumor suppressors and oncogenes in the carcinogenesis and progression of lung cancer. Oncogene 21:7421-34 (2002) doi:10.1038/sj.onc.1205802
- Yokota J et al. Genetic alterations responsible for metastatic phenotypes of lung cancer cells. Clin Exp Metastasis 20:189-93 (2003) doi:10.1023/a:1022978932215
- Aviel-Ronen S et al. K-ras mutations in non-small-cell lung carcinoma: a review. Clin Lung Cancer 8:30-8 (2006) doi:10.3816/CLC.2006.n.030
- Pfeifer GP and Dammann R. Methylation of the tumor suppressor gene RASSF1A in human tumors. Biochemistry (Mosc) 70:576-83 (2005) doi:10.1007/s10541-005-0151-y
- Altucci L and Gronemeyer H. The promise of retinoids to fight against cancer. Nat Rev Cancer 1:181-93 (2001) doi:10.1038/35106036
- Virmani AK et al. Promoter methylation and silencing of the retinoic acid receptor-beta gene in lung carcinomas. J Natl Cancer Inst 92:1303-7 (2000) doi:10.1093/jnci/92.16.1303
- Hirsch FR et al. Epidermal growth factor family of receptors in preneoplasia and lung cancer: perspectives for targeted therapies. Lung Cancer 41 Suppl 1:S29-42 (2003) doi:10.1016/S0169-5002(03)00137-5
- Panani AD and Roussos C. Cytogenetic and molecular aspects of lung cancer. Cancer Lett 239:1-9 (2006) doi:10.1016/j.canlet.2005.06.030
- Mitsuuchi Y and Testa JR. Cytogenetics and molecular genetics of lung cancer. Am J Med Genet 115:183-8 (2002) doi:10.1002/ajmg.10692
- Breuer RH et al. Molecular pathology of non-small-cell lung cancer. Respiration 72:313-30 (2005) doi:10.1159/000085376
- Piyathilake CJ et al. Differential expression of growth factors in squamous cell carcinoma and precancerous lesions of the lung. Clin Cancer Res 8:734-44 (2002)
- Awaya H et al. Gene amplification and protein expression of EGFR and HER2 by chromogenic in situ hybridisation and immunohistochemistry in atypical adenomatous hyperplasia and adenocarcinoma of the lung. J Clin Pathol 58:1076-80 (2005) doi:10.1136/jcp.2004.025585
- Lappano R and Maggiolini M. G protein-coupled receptors: novel targets for drug discovery in cancer. Nat Rev Drug Discov 10:47-60 (2011) doi:10.1038/nrd3320
- O'Hayre M et al. Novel insights into G protein and G protein-coupled receptor signaling in cancer. Curr Opin Cell Biol 27:126-35 (2014) doi:10.1016/j.ceb.2014.01.005
- Dorsam RT and Gutkind JS. G-protein-coupled receptors and cancer. Nat Rev Cancer 7:79-94 (2007) doi:10.1038/nrc2069
